Reaction: Gibberellin A4 (MNXM1364183) + 2-oxoglutarate (MNXM1368744) + O2 (MNXM735438) = Gibberellin A34 (MNXM1364237) + CO2 (MNXM13) + succinate (MNXM25)
Mass and charge balanced.
Compounds:
- Gibberellin A4 (MNXM1364183; keggC:C11864), C19H24O5, charge 0, SMILES C=C1C[C@]23C[C@H]1CC[C@H]2[C@@]12CC[C@H](O)[C@](C)(C(=O)O1)[C@H]2[C@@H]3C(=O)O
- 2-oxoglutarate (MNXM1368744; chebi:16810), C5H4O5, charge -2, SMILES O=C([O-])CCC(=O)C(=O)[O-]
- O2 (MNXM735438; chebi:15379), O2, charge 0, SMILES O=O
- Gibberellin A34 (MNXM1364237; keggC:C11868), C19H24O6, charge 0, SMILES C=C1C[C@]23C[C@H]1CC[C@H]2[C@@]12C[C@H](O)[C@H](O)[C@](C)(C(=O)O1)[C@H]2[C@@H]3C(=O)O
- CO2 (MNXM13; chebi:16526), CO2, charge 0, SMILES O=C=O
- succinate (MNXM25; chebi:30031), C4H4O4, charge -2, SMILES O=C([O-])CCC(=O)[O-]

The same reaction in each source database:
- KEGG: Gibberellin A4 + 2-Oxoglutarate + Oxygen <=> Gibberellin A34 + Succinate + CO2
- MetaCyc: gibberellin A4 + 2-oxoglutarate + dioxygen => gibberellin A34 + succinate + CO2
- ModelSEED: O2 + 2-Oxoglutarate + Gibberellin A4 = CO2 + Succinate + Gibberellin A34

Names: (gibberellin-1),2-oxoglutarate:oxygen oxidoreductase (2beta-hydroxylating); (2beta-hydroxylating); (gibberellin-1),2-oxoglutarate:oxygen oxidoreductase; R06338; gibberellin 2beta-dioxygenase
EC numbers: 1.14.11.-; 1.14.11.13 (gibberellin 2beta-dioxygenase)
Source identifiers: KEGG R06338, MetaCyc RXN-6550, ModelSEED rxn04211
MetaNetX MNXR149512
